Phosmet: biotransformation pathway (enviPath, EAWAG-SOIL)

Phosmet degraded rapidly in soil under aerobic and anaerobic conditions to a large variety of products. Phosmet undergoes the basic reactions typical for dialkyl aryl dithiophosphate triesters. This includes desulfuration to form the oxon and cleavage of the “anhydride bond” (at either the carbon-sulfur bond or the sulfur-phosphorus bond) to split the molecule into dialkyl phosphate moiety and an aryl moiety with or without a sulfhydryl group depending on the point of cleavage. The aryl moiety is further degraded through a variety of reactions, including sulfhydryl group oxidation to sulfonic acid, sulfhydryl group methylation followed by sulfoxidation, and imide bond cleavage. Ultimately, mineralisation to carbon dioxide occurs. The metabolite N-Hydroxymethyl phthalamic acid occurred with an amount >10 % of applied radioactivity and therefore, N-Hydroxymethyl phthalamic acid has to be considered as major metabolite. None metabolite was found above 10% under aerobic conditions.

Transformation steps:
1. COP(=S)(OC)SCN1C(=O)C2=C(C=CC=C2)C1=O => Dimethyldithiophosphate (COP(=S)(OC)S); rule bt0259-3814 SMIRKS [H][#6:3](-[#1,#6:7])-[#16;v2:1]-[#1,#6,#15:2]>>[#1,#6:7]-[#6:3]=O.[H][#16;v2:1]-[#1,#6,#15:2]
2. COP(=S)(OC)SCN1C(=O)C2=C(C=CC=C2)C1=O => COCN1C(=O)C2=C(C=CC=C2)C1=O
3. COP(=S)(OC)SCN1C(=O)C2=C(C=CC=C2)C1=O => COP(=O)(OC)SCN1C(=O)C2=C(C=CC=C2)C1=O; rule bt0103-3648 SMIRKS [#8:4][P:2]([#8:6])([#8,#16:5])=S>>[#8:6][P:2]([#8:4])([#8,#16:5])=O
4. COP(=S)(OC)SCN1C(=O)C2=C(C=CC=C2)C1=O => C1=CC2=C(C=C1)C(=O)N(CS)C2=O; rule bt0432-4254 SMIRKS [#6,#7,#8,#16:4][P:2]([#9,#16,#17,#35,#53:1])([#6,#8:5])=[#8,#16:6]>>[#8]([H])[P:2]([#6,#7,#8,#16:5])([#6,#8:4])=[#8,#16:6].[#9,#16,#17,#35,#53:1]
5. COP(=S)(OC)SCN1C(=O)C2=C(C=CC=C2)C1=O => COP(O)OC
6. COCN1C(=O)C2=C(C=CC=C2)C1=O => COCNC(=O)C1=C(C=CC=C1)C(=O)O; rule bt0430-4011 SMIRKS [#6:5]-[#7:1](-[#6:7])-[#6:3](-[#1,#6:6])=[O:4]>>[#8-]-[#6:3](-[#1,#6:6])=[O:4].[#6:5]-[#7:1]-[#6:7]
7. COP(=O)(OC)SCN1C(=O)C2=C(C=CC=C2)C1=O => C1=CC2=C(C=C1)C(=O)N(CS)C2=O; rule bt0432-4254 SMIRKS [#6,#7,#8,#16:4][P:2]([#9,#16,#17,#35,#53:1])([#6,#8:5])=[#8,#16:6]>>[#8]([H])[P:2]([#6,#7,#8,#16:5])([#6,#8:4])=[#8,#16:6].[#9,#16,#17,#35,#53:1]
8. COP(=O)(OC)SCN1C(=O)C2=C(C=CC=C2)C1=O => PIMOH (N-Hydroxymethyl phthalimide acid) (C1=CC2=C(C=C1)C(=O)N(CO)C2=O)
9. C1=CC2=C(C=C1)C(=O)N(CS)C2=O => CSCN1C(=O)C2=C(C=CC=C2)C1=O
10. C1=CC2=C(C=C1)C(=O)N(CS)C2=O => C1=CC2=C(C=C1)C(=O)N(CS(=O)O)C2=O; rule bt0407-3651 SMIRKS [H][#16;v2:1]-[#6:5]>>[#6:5][S:1]([#8-])=O
11. COCNC(=O)C1=C(C=CC=C1)C(=O)O => COCN1C(=O)C2=C(C=CC=C2)C1=O
12. PIMOH (N-Hydroxymethyl phthalimide acid) (C1=CC2=C(C=C1)C(=O)N(CO)C2=O) => Phtalimide (C1=CC2=C(C=C1)C(=O)NC2=O); rule bt0243-4301 SMIRKS [#6,#7:6][#6:7](=[O:8])[#7;!$(N(CC)C(=O)C(O)C(C)(C)COP(O)(=O)OP(O)(=O)OCC1OC(C(O)C1OP(O)(O)=O)n1cnc2c(N)ncnc12)!$(NC(CCC(=O)NC(CS)C(=O)NCC([O-])=O)C([O-])=O):1]!@-[#6;A:2][H:3]>>[#6,#7:6][#6:7](=[O:8])[#7:1][H:3].[#6;A:2]=O
13. PIMOH (N-Hydroxymethyl phthalimide acid) (C1=CC2=C(C=C1)C(=O)N(CO)C2=O) => C1=CC(=C(C=C1)C(=O)O)C(=O)NCO; rule bt0430-4011 SMIRKS [#6:5]-[#7:1](-[#6:7])-[#6:3](-[#1,#6:6])=[O:4]>>[#8-]-[#6:3](-[#1,#6:6])=[O:4].[#6:5]-[#7:1]-[#6:7]
14. CSCN1C(=O)C2=C(C=CC=C2)C1=O => CSCNC(=O)C1=C(C=CC=C1)C(=O)O; rule bt0430-4011 SMIRKS [#6:5]-[#7:1](-[#6:7])-[#6:3](-[#1,#6:6])=[O:4]>>[#8-]-[#6:3](-[#1,#6:6])=[O:4].[#6:5]-[#7:1]-[#6:7]
15. CSCN1C(=O)C2=C(C=CC=C2)C1=O => CS(=O)CN1C(=O)C2=C(C=CC=C2)C1=O; rule bt0162-4180 SMIRKS [#6:2][#16;D2;!$([#16+]([C])[C]):1][#6,#7:3]>>[#6:2][S:1]([#6,#7:3])=O
16. Phtalimide (C1=CC2=C(C=C1)C(=O)NC2=O) => Phthalamic acid (C1=CC(=C(C=C1)C(=O)O)C(=O)N); rule bt0067-4013 SMIRKS [H:5][#7:1](-[#6,#7:7])-[#6:3](-[#1,#6:6])=[O:4]>>[#8-]-[#6:3](-[#1,#6:6])=[O:4].[H:5][#7:1]-[#6,#7:7]
17. C1=CC(=C(C=C1)C(=O)O)C(=O)NCO => CO2 (C(=O)=O)
18. CSCNC(=O)C1=C(C=CC=C1)C(=O)O => CS(=O)CNC(=O)C1=C(C=CC=C1)C(=O)O; rule bt0162-4180 SMIRKS [#6:2][#16;D2;!$([#16+]([C])[C]):1][#6,#7:3]>>[#6:2][S:1]([#6,#7:3])=O
19. CS(=O)CN1C(=O)C2=C(C=CC=C2)C1=O => CS(=O)(=O)CN1C(=O)C2=C(C=CC=C2)C1=O; rule bt0193-4263 SMIRKS [#6,#8:3]-,:[#16;A;!$([#16+]([C])[C]):1](-,:[#6,#8:2])=[O:5]>>[#6,#8:3][S:1]([#6,#8:2])(=O)=[O:5]
20. CS(=O)CN1C(=O)C2=C(C=CC=C2)C1=O => CS(=O)CNC(=O)C1=C(C=CC=C1)C(=O)O; rule bt0430-4011 SMIRKS [#6:5]-[#7:1](-[#6:7])-[#6:3](-[#1,#6:6])=[O:4]>>[#8-]-[#6:3](-[#1,#6:6])=[O:4].[#6:5]-[#7:1]-[#6:7]
21. Phthalamic acid (C1=CC(=C(C=C1)C(=O)O)C(=O)N) => Phthalic acid (C1=CC(=C(C=C1)C(=O)O)C(=O)O); rule bt0027-3456 SMIRKS [#6:5]-[#6:1]([#7;AH2])=[O:4]>>[#6:5]-[#6:1](-[#8-])=[O:4]
22. CS(=O)CNC(=O)C1=C(C=CC=C1)C(=O)O => CS(=O)(=O)CNC(=O)C1=C(C=CC=C1)C(=O)O; rule bt0193-4263 SMIRKS [#6,#8:3]-,:[#16;A;!$([#16+]([C])[C]):1](-,:[#6,#8:2])=[O:5]>>[#6,#8:3][S:1]([#6,#8:2])(=O)=[O:5]
23. CS(=O)(=O)CN1C(=O)C2=C(C=CC=C2)C1=O => CS(=O)(=O)CNC(=O)C1=C(C=CC=C1)C(=O)O; rule bt0430-4011 SMIRKS [#6:5]-[#7:1](-[#6:7])-[#6:3](-[#1,#6:6])=[O:4]>>[#8-]-[#6:3](-[#1,#6:6])=[O:4].[#6:5]-[#7:1]-[#6:7]
24. Phthalic acid (C1=CC(=C(C=C1)C(=O)O)C(=O)O) => CO2 (C(=O)=O)
25. CS(=O)(=O)CNC(=O)C1=C(C=CC=C1)C(=O)O => CO2 (C(=O)=O)